Pathway figure: Mechanism of PCSK9 inhibitors in intervening neuroinflammation after AIS
Paper: Therapeutic Potential of PCSK9 Inhibitors in Regulating Neuroinflammation in Acute Ischemic Stroke. Lanlan Pu, et al. CNS Drugs. 2026 Feb 27;40(5). PMC13095988, F1
Possible Homo sapiens genes, matched automatically to the figure's text: ICAM1, VCAM1, PCSK9, TNF

Caption: The mechanism of PCSK9 inhibitors in intervening neuroinflammation after AIS. PCSK9 promotes neuroinflammation after AIS by activating the NF-κB inflammatory pathway in nerve cells, causing damage to nerve cells and disruption of the BBB, which allows peripheral inflammatory factors to pass through the damaged BBB and exacerbate the immune-inflammatory response in the CNS. PCSK9 inhibitors may alleviate neuroinflammatory responses after AIS through multiple pathways, including indirect inhibition of the NF-κB inflammatory pathway via PCSK9, direct inhibition of the NF-κB inflammatory pathway via AMPK, and reduction of BBB damage. In addition, PCSK9 inhibitors can also reduce the accumulation of toxic Aβ proteins in neurons. PCSK9 inhibitors exert neuroprotective effects on AIS through multiple mechanisms and pathways. Solid arrows indicate promotion; dashed arrows indicate inhibition. AIS acute ischemic stroke, AMPK adenosine 5′-monophosphate (AMP)-activated protein kinase, ApoER2 apolipoprotein E receptor 2, BBB blood-brain barrier, ERK-p phosphorylated extracellular signal-regulated kinase, ICAM-1 intercellular adhesion molecule 1, I-κB inhibitor of nuclear factor κB, IL-6 interleukin 6, IL-10 interleukin 10, IL-1β interleukin 1 beta, Lp(a) lipoprotein (a), NF-κB nuclear factor κB, PCSK9 proprotein convertase subtilisin/kexin type 9, PCSK9i PCSK9 inhibitors, ROS reactive oxygen species, TLR4 toll-like receptor 4, TNF-α tumor necrosis factor alpha, VCAM-1 vascular cell adhesion molecule 1, TGF-β transforming growth factor beta
